A KEGG ortholog group

[Diseases]
  Foveal hypoplasia (H01256)

[Functional classification]
  KEGG Orthology (KO) > Brite Hierarchies > Protein families: signaling and cellular processes > Transporters
  Transporters > Solute carrier family (SLC) > SLC38: System A and System N sodium-coupled neutral amino acid transporter

This ortholog is solute carrier family 38 (sodium-coupled neutral amino acid transporter), member 7/8.
KEGG ortholog K14994
Symbol: SLC38A7_8

[Genes in model organisms]
  Homo sapiens (human): SLC38A8, SLC38A7
  Mus musculus (house mouse): Slc38a7, Slc38a8
  Rattus norvegicus (rat): Slc38a7, Slc38a8
  Danio rerio (zebrafish): slc38a8a, slc38a7, slc38a8b

[Cross-references]
  TC: 2.A.18.6

[References]
  Mackenzie B and Erickson JD. Sodium-coupled neutral amino acid (System N/A) transporters of the SLC38 gene family. Pflugers Arch 447:784-95 (2004) doi:10.1007/s00424-003-1117-9
  Schioth HB et al. Evolutionary origin of amino acid transporter families SLC32, SLC36 and SLC38 and physiological, pathological and therapeutic aspects. Mol Aspects Med 34:571-85 (2013) doi:10.1016/j.mam.2012.07.012
